Complex: alpha-D-mannose 1,6-phosphomutase
Organism: Homo sapiens
Complex Portal accession: CPX-2131
Also called: phosphomannomutase; Pmm-1 complex; D-mannose 1,6-phosphomutase; mannose phosphomutase; phosphomannose mutase
Assembly: Homodimer

Catalyzes the conversion of d-mannose 6-phosphate to alpha-d-mannose 1-phosphate. Required for GDP-mannose and dolichol-phosphate-mannose biosynthesis. Mutations in this protein may cause the congenital disease congential disorder of glycosylation type 1a (CDG-1a)

Properties: Homodimer; consists of two domains, the cap and core, which open to bind substrate and then close to provide a solvent-exclusive environment for catalysis.

Gene Ontology: phosphomannomutase activity (GO:0004615); GDP-mannose biosynthetic process (GO:0009298); phosphomannomutase complex (GO:1990232); magnesium ion binding (GO:0000287)

Components:
- PMM1 (Phosphomannomutase 1, UniProt Q92871), 2 copies

Disease: Congenital disorder of glycosylation type 1a (CDG-Ia) [MONDO:0008907]: The most frequent form of CDG syndrome and is characterized by highly variable clinical manifestations that may include feeding problems, vomiting, and diarrhea with failure to thrive in infants, and severe encephalopathy with axial hypotonia, abnormal eye movement, marked psychomotor retardation, peripheral neuropathy, cerebellar hypoplasia, stroke-like episodes, and retinitis pigmentosa in late infancy, childhood or adulthood.
EC: 5.4.2.8
PDB structures: 2FUC
Evidence: physical interaction evidence used in manual assertion (ECO:0000353); intact:EBI-8820378